Curated chemical-gene interactions, Comparative Toxicogenomics Database
Organism: Mus musculus

Interactions in context:
- the compound inhibits the reaction [Zymosan results in increased expression of IL2 mRNA] (PMID 17458858)

Compound: 5-((3,5,5,8,8-pentamethyl-5,6,7,8-tetrahydro-2-naphthalenyl)methyl)-N-(2,4,6-trimethoxyphenyl)-2-furamide (MeSH C474253)
